Organism: Mus musculus

Receptors in cell-cell communication lists:
1. Ackr4 (Atypical chemokine receptor 4): listed by Yuzwa 2016
2. Ccr2 (C-C chemokine receptor type 2): listed by Yuzwa 2016
3. Ccr3 (Probable C-C chemokine receptor type 3): listed by Yuzwa 2016
4. Ccr5 (C-C chemokine receptor type 5): listed by Yuzwa 2016
5. Cxcr3 (C-X-C chemokine receptor type 3): listed by Yuzwa 2016

Ligand: CCL13